Toluate (cpd01033) in ModelSEED biochemistry

formula C8H7O2, charge -1, mass 135.0; SMILES Cc1ccc(C(=O)[O-])cc1; InChIKey LPNBBFKOUUSUDB-UHFFFAOYSA-M

Synonyms: 4-Methylbenzoic acid; 4-methylbenzoate; 4-toluenecarboxylate; p-toluate; Crithminic acid; Toluenecarboxylic acid; p-Toluate; p-Toluic acid

KEGG C01454; MetaCyc 4-TOLUENECARBOXYLATE; BiGG p_tol

Formed in:
- H2O + NADP + p-Tolualdehyde => NADPH + 2 H+ + Toluate (rxn03601, EC 1.2.1.28, 1.2.1.7)
- H2O + NAD + p-Tolualdehyde => NADH + 2 H+ + Toluate (rxn12782, EC 1.2.1.28, 1.2.1.7)
Consumed in:
- NADH + O2 + H+ + Toluate => NAD + 4-Methylcyclohexa-3,5-diene-1,2-cis-diol-1-carboxylic acid (rxn03602, EC 1.14.12.-)
- NADPH + O2 + H+ + Toluate => NADP + 4-Methylcyclohexa-3,5-diene-1,2-cis-diol-1-carboxylic acid (rxn03603, EC 1.14.12.-)
- NADH + O2 + H+ + Toluate => H2O + NAD + 4-carboxybenzyl alcohol (rxn27277, EC 1.14.99.-)